Peptidoglycan biosynthesis in Pseudomonas putida (strain ATCC 47054 / DSM 6125 / CFBP 8728 / NCIMB 11950 / KT2440)

Class: Cell wall biogenesis

Member: D-alanine--D-alanine ligase A, gene ddlA (PP_4346), UniProt Q88EV6, EC 6.3.2.4
  2 D-alanine + ATP = D-alanyl-D-alanine + ADP + phosphate + H(+) [RHEA:11224]
  Cofactors: Mg(2+), Mn(2+)
  Location: Cytoplasm
  Function: Cell wall formation.
  Evidence for the pathway: by sequence model
Member: D-alanine--D-alanine ligase B, gene ddlB (PP_1339), UniProt Q88N74, EC 6.3.2.4
  2 D-alanine + ATP = D-alanyl-D-alanine + ADP + phosphate + H(+) [RHEA:11224]
  Cofactors: Mg(2+), Mn(2+)
  Location: Cytoplasm
  Function: Cell wall formation.
  Evidence for the pathway: by sequence model
Member: Phospho-N-acetylmuramoyl-pentapeptide-transferase, gene mraY (PP_1334), UniProt Q88N79, EC 2.7.8.13
  UDP-N-acetyl-alpha-D-muramoyl-L-alanyl-gamma-D-glutamyl-meso-2,6-diaminopimeloyl-D-alanyl-D-alanine + di-trans,octa-cis-undecaprenyl phosphate = di-trans,octa-cis-undecaprenyl diphospho-N-acetyl-alpha-D-muramoyl-L-alanyl-D-glutamyl-meso-2,6-diaminopimeloyl-D-alanyl-D-alanine + UMP [RHEA:28386]
  Cofactors: Mg(2+)
  Location: Cell inner membrane; Multi-pass membrane protein
  Function: Catalyzes the initial step of the lipid cycle reactions in the biosynthesis of the cell wall peptidoglycan: transfers peptidoglycan precursor phospho-MurNAc-pentapeptide from UDP-MurNAc-pentapeptide onto the lipid carrier undecaprenyl phosphate, yielding undecaprenyl-pyrophosphoryl-MurNAc-pentapeptide, known as lipid I.
  Evidence for the pathway: by sequence model
Member: Biosynthetic peptidoglycan transglycosylase, gene mtgA (PP_5107), UniProt Q88CS3, EC 2.4.99.28
  [GlcNAc-(1->4)-Mur2Ac(oyl-L-Ala-gamma-D-Glu-L-Lys-D-Ala-D-Ala)](n)-di-trans,octa-cis-undecaprenyl diphosphate + beta-D-GlcNAc-(1->4)-Mur2Ac(oyl-L-Ala-gamma-D-Glu-L-Lys-D-Ala-D-Ala)-di-trans,octa-cis-undecaprenyl diphosphate = [GlcNAc-(1->4)-Mur2Ac(oyl-L-Ala-gamma-D-Glu-L-Lys-D-Ala-D-Ala)](n+1)-di-trans,octa-cis-undecaprenyl diphosphate + di-trans,octa-cis-undecaprenyl diphosphate + H(+) [RHEA:23708]
  Location: Cell inner membrane; Single-pass membrane protein
  Function: Peptidoglycan polymerase that catalyzes glycan chain elongation from lipid-linked precursors.
  Evidence for the pathway: by sequence model
Member: UDP-N-acetylglucosamine 1-carboxyvinyltransferase, gene murA (PP_0964), UniProt Q88P88, EC 2.5.1.7
  phosphoenolpyruvate + UDP-N-acetyl-alpha-D-glucosamine = UDP-N-acetyl-3-O-(1-carboxyvinyl)-alpha-D-glucosamine + phosphate [RHEA:18681]
  Location: Cytoplasm
  Evidence for the pathway: by sequence model
Member: UDP-N-acetylenolpyruvoylglucosamine reductase, gene murB (PP_1904), UniProt Q88LM5, EC 1.3.1.98
  UDP-N-acetyl-alpha-D-muramate + NADP(+) = UDP-N-acetyl-3-O-(1-carboxyvinyl)-alpha-D-glucosamine + NADPH + H(+) [RHEA:12248]
  Cofactors: FAD
  Location: Cytoplasm
  Function: Cell wall formation.
  Evidence for the pathway: by sequence model
Member: UDP-N-acetylmuramate--L-alanine ligase, gene murC (PP_1338), UniProt Q88N75, EC 6.3.2.8
  UDP-N-acetyl-alpha-D-muramate + L-alanine + ATP = UDP-N-acetyl-alpha-D-muramoyl-L-alanine + ADP + phosphate + H(+) [RHEA:23372]
  Location: Cytoplasm
  Evidence for the pathway: by sequence model
Member: UDP-N-acetylmuramoylalanine--D-glutamate ligase, gene murD (PP_1335), UniProt Q88N78, EC 6.3.2.9
  UDP-N-acetyl-alpha-D-muramoyl-L-alanine + D-glutamate + ATP = UDP-N-acetyl-alpha-D-muramoyl-L-alanyl-D-glutamate + ADP + phosphate + H(+) [RHEA:16429]
  Location: Cytoplasm
  Evidence for the pathway: by sequence model
Member: UDP-N-acetylmuramoyl-L-alanyl-D-glutamate--2,6-diaminopimelate ligase, gene murE (PP_1332), UniProt Q88N81, EC 6.3.2.13
  UDP-N-acetyl-alpha-D-muramoyl-L-alanyl-D-glutamate + meso-2,6-diaminopimelate + ATP = UDP-N-acetyl-alpha-D-muramoyl-L-alanyl-gamma-D-glutamyl-meso-2,6-diaminopimelate + ADP + phosphate + H(+) [RHEA:23676]
  Cofactors: Mg(2+)
  Location: Cytoplasm
  Evidence for the pathway: by sequence model
Member: UDP-N-acetylglucosamine--N-acetylmuramyl-(pentapeptide) pyrophosphoryl-undecaprenol N-acetylglucosamine transferase, gene murG (PP_1337), UniProt Q88N76, EC 2.4.1.227
  di-trans,octa-cis-undecaprenyl diphospho-N-acetyl-alpha-D-muramoyl-L-alanyl-D-glutamyl-meso-2,6-diaminopimeloyl-D-alanyl-D-alanine + UDP-N-acetyl-alpha-D-glucosamine = di-trans,octa-cis-undecaprenyl diphospho-[N-acetyl-alpha-D-glucosaminyl-(1->4)]-N-acetyl-alpha-D-muramoyl-L-alanyl-D-glutamyl-meso-2,6-diaminopimeloyl-D-alanyl-D-alanine + UDP + H(+) [RHEA:31227]
  Location: Cell inner membrane; Peripheral membrane protein; Cytoplasmic side
  Function: Cell wall formation. Catalyzes the transfer of a GlcNAc subunit on undecaprenyl-pyrophosphoryl-MurNAc-pentapeptide (lipid intermediate I) to form undecaprenyl-pyrophosphoryl-MurNAc-(pentapeptide)GlcNAc (lipid intermediate II).
  Evidence for the pathway: by sequence model
Member: Glutamate racemase, gene murI (PP_0736), UniProt Q88PW2, EC 5.1.1.3
  L-glutamate = D-glutamate [RHEA:12813]
  Evidence for the pathway: by sequence model
